Type: protein
Organism: Homo sapiens

Targets:
- [this protein] up-regulates Nucleotide_synthesis (phenotype) (indirect). PMID 29074724
- [this protein] up-regulates the quantity of 5-phospho-α-D-ribose 1-diphosphate (small molecule) by chemical modification. PMID 16939420
- [this protein] down-regulates the quantity of D-ribofuranose 5-phosphate(2-) (small molecule) by chemical modification. PMID 16939420

Regulator: PRPS1
Identifier: P60891
Protein name: Ribose-phosphate pyrophosphokinase 1